A glycan

## Properties
* Mass: 342.3
* Composition: (Gal)1 (Glc)1

This glycan is (Gal)1 (Glc)1.
KEGG glycan G09600
